Regulated entity: inosine
Type: small molecule
Organism: Homo sapiens
Identifier: CHEBI:17596

Curated causal relations that act on it:
- ADA (Adenosine deaminase) up-regulates the quantity of inosine (small molecule) by chemical modification.
  Evidence (PMID 15926889; in vitro): Adenosine deaminase (ADA; EC 3.5.4.4) catalyses the deamination of adenosine and 2′-deoxyadenosine to inosine and deoxyinosine. Two different isoenzymes of ADA designated as ADA1 and ADA2 were found in mammals and lower vertebrates
- PNP (Purine nucleoside phosphorylase) up-regulates the quantity of inosine (small molecule) by chemical modification.
  Evidence (PMID 35063692; Homo sapiens): Purine nucleoside phosphorylase (PNP) is a key enzyme in the purine salvage pathway. Inosine and guanosine and the respective deoxynucleosides are substrates of this enzyme. Adenosine and deoxyadenosine are mainly deaminated by adenosine deaminase respectively to inosine and deoxyinosine which are in turn catabolized by PNP
- adenosine (small molecule) up-regulates the quantity of inosine (small molecule) as its precursor.
  Evidence (PMID 15926889; in vitro): Adenosine deaminase (ADA; EC 3.5.4.4) catalyses the deamination of adenosine and 2′-deoxyadenosine to inosine and deoxyinosine. Two different isoenzymes of ADA designated as ADA1 and ADA2 were found in mammals and lower vertebrates
- hypoxanthine (small molecule) up-regulates the quantity of inosine (small molecule) as its precursor.
  Evidence (PMID 35063692; Homo sapiens): Purine nucleoside phosphorylase (PNP) is a key enzyme in the purine salvage pathway. Inosine and guanosine and the respective deoxynucleosides are substrates of this enzyme. Adenosine and deoxyadenosine are mainly deaminated by adenosine deaminase respectively to inosine and deoxyinosine which are in turn catabolized by PNP